Organism: Hyphomonas neptunium (strain ATCC 15444)

Member: Triosephosphate isomerase, gene tpiA (HNE_1792), UniProt Q0C197, EC 5.3.1.1
  D-glyceraldehyde 3-phosphate = dihydroxyacetone phosphate [RHEA:18585]
  Location: Cytoplasm
  Evidence for the pathway: by sequence model

Pathway: gluconeogenesis (carbohydrate biosynthesis) in Hyphomonas neptunium (strain ATCC 15444).
